a cis,cis-delta13,25-3-oxo-C44:2-[acp] (cpd28396) in ModelSEED biochemistry

formula C58H106N3O10PR2S, charge 0; SMILES *[NH2+][C@@H](COP(=O)([O-])OCC(C)(C)[C@@H](O)C(=O)NCCC(=O)NCCSC(=O)CC(=O)CCCCCCCCC/C=C\CCCCCCCCCC/C=C\CCCCCCCCCCCCCCCCCC)C(*)=O

Synonyms: cis-cis-D13-25-3-oxo-C44-2-ACPs

MetaCyc cis-cis-D13-25-3-oxo-C44-2-ACPs

Formed in:
- Malonyl-acyl-carrierprotein- + a cis,cis-delta11,23-C42:2-[acp] <=> CO2 + Holo-ACP-Synthases + a cis,cis-delta13,25-3-oxo-C44:2-[acp] (rxn26622, EC 2.3.1.179)
- Malonyl-acyl-carrierprotein- + a cis,cis-delta11,23-C42:2-[acp] <=> CO2 + ACP + a cis,cis-delta13,25-3-oxo-C44:2-[acp] (rxn45347)
Consumed in:
- NADPH + H+ + a cis,cis-delta13,25-3-oxo-C44:2-[acp] <=> NADP + a cis,cis-delta13,25-3-hydroxyC44:2-[acp] (rxn26588, EC 1.1.1.100)